# D-Allulose Degradation (SMP0000845, PW000825)

Organism: Escherichia coli
Category: Metabolite Pathway / Metabolic

## Summary
D-allose can be used as source of carbon for E.coli. D-allose is imported into E.coli by D-allose ABC transporter without phosphorylation. Allose-6-phosphate isomerase and allulose-6-phosphate 3-epimerase catalyze the remaining reactions resulting in D-allulose 6 phosphate and Beta-D-fructofuranose 6-phosphate respectively. Once Beta D fructofuranose 6-phosphate is synthesized, it can be used in the glycolysis and pyruvatedehydrogenase pathway.

## Reactions and transport
1. D-allopyranose [Periplasmic Space] + Adenosine triphosphate [Cytosol] + Water [Cytosol] => D-allopyranose [Cytosol] + Adenosine diphosphate [Cytosol] + Hydrogen Ion [Cytosol] + Phosphate [Cytosol]; catalyst: D-allose ABC transporter (alsC, alsB, alsA) in Inner Membrane; EC 3.6.3.17
2. Adenosine triphosphate + D-allopyranose => Adenosine diphosphate + Hydrogen Ion + aldehydo-D-allose 6-phosphate; catalyst: D-allose kinase (alsK); EC 2.7.1.55; in Cytosol
3. aldehydo-D-allose 6-phosphate => D-allulose 6-phosphate; catalyst: allose-6-phosphate isomerase / ribose-5-phosphate isomerase B (rpiB); EC 5.3.1.6
4. D-allulose 6-phosphate => β-D-fructofuranose 6-phosphate; catalyst: D-allulose-6-phosphate 3-epimerase (alsE); EC 5.1.3.-

## Linked pathways
Glycolysis and Pyruvate Dehydrogenase (SMP0000807) via β-D-fructofuranose 6-phosphate

## Proteins
Ribose-5-phosphate isomerase B (rpiB, P37351); D-allose-binding periplasmic protein (alsB, P39265); D-allose import ATP-binding protein AlsA (alsA, P32721); D-allulose-6-phosphate 3-epimerase (alsE, P32719); D-allose kinase (alsK, P32718); D-allose transport system permease protein AlsC (alsC, P32720)

## Metabolites
Adenosine diphosphate; Adenosine triphosphate; D-allopyranose; D-allulose 6-phosphate; Hydrogen Ion; Phosphate; Water; aldehydo-D-allose 6-phosphate; β-D-fructofuranose 6-phosphate

## References
PMID 18700786, PMID 9401019, PMID 16086580, PMID 10559180, PMID 18640127, PMID 7610040, PMID 9278503, PMID 16738553, PMID 8265357, PMID 8576032